MNXR137320: Acyl-coenzyme A oxidase

Reaction: trans-2-C141-CoA (MNXM13072) + H2O2 (MNXM732620) = tetradecanoyl-9-ene-CoA (MNXM6450) + O2 (MNXM735438)
Not balanced or not checked.
Compounds:
- trans-2-C141-CoA (MNXM13072; seedM:cpd16833)
- H2O2 (MNXM732620; chebi:16240), H2O2, charge 0, SMILES [H]OO[H]
- tetradecanoyl-9-ene-CoA (MNXM6450; seedM:cpd16830)
- O2 (MNXM735438; chebi:15379), O2, charge 0, SMILES O=O

The same reaction in each source database:
- ModelSEED rxn13059 (Acyl-coenzyme A oxidase; POX1_11): O2 + tetradecanoyl-9-ene-CoA = H2O2 + trans-2-C141-CoA
